# Cyclizine Drug Metabolism Action Pathway (SMP0143595)

Organism: Homo sapiens
Category: Metabolite Pathway / Drug Action

## Compounds and other labels in the diagram
Cyclizine